Organism: Mus musculus

Receptors in cell-cell communication lists:
- Agrn (Agrin): listed by Baccin 2020; most lists have ligand and receptor the other way round; membrane ligand; curators' verdict: not expressed

Ligand: Atp1a3
Protein name: Sodium/potassium-transporting ATPase subunit alpha-3